Pathway: protein pupylation
Organism: Renibacterium salmoninarum (strain ATCC 33209 / DSM 20767 / JCM 11484 / NBRC 15589 / NCIMB 2235)

Class: Protein modification

Member: Pup--protein ligase, gene pafA (RSal33209_2034), UniProt A9WSH9, EC 6.3.1.19
  ATP + [prokaryotic ubiquitin-like protein]-L-glutamate + [protein]-L-lysine = ADP + phosphate + N(6)-([prokaryotic ubiquitin-like protein]-gamma-L-glutamyl)-[protein]-L-lysine.
  Evidence for the pathway: by sequence model
